Fatty acid degradation in Rothia mucilaginosa ATCC 25296
Subsystem of iRM23NL: Genome-scale metabolic model of Rothia mucilaginosa DSM20746 (BioModels MODEL2310240001), a genome-scale metabolic model of Rothia mucilaginosa ATCC 25296. It holds 2 reactions and 2 genes.

reaction | equation | compartment | EC | gene rule | PMID
ACACT2r: Acetyl-CoA C-acyltransferase (butanoyl-CoA) (r) | Acetyl-CoA + Butanoyl-CoA <-> 3-Oxohexanoyl-CoA + CoA | cytosol | 2.3.1.16, 2.3.1.9 | - | -
FACOAL160: Fatty acid  CoA ligase  hexadecanoate | ATP + CoA + Hexadecanoate (n-C16:0) -> AMP + Palmitoyl-CoA (n-C16:0CoA) + Diphosphate | cytosol | 6.2.1.3 | ROTMU0001_RS00645 or ROTMU0001_RS02040 | -